AMPK/Ulk1-dependent autophagy as a key mTOR regulator in the context of cell pluripotency
AMPK/Ulk1-dependent autophagy as a key mTOR regulator in the context of cell pluripotency. Irina I. Suvorova, et al. Cell Death Dis. 2019 Apr;10(4):260. PMC6423002, F1

The diagram shows how mTOR/AMPK/Ulk1 signaling axis directs mouse ESC pluripotency upon resveratrol treatment. Serum-based culture of mouse ESCs is characterized by heterogeneous expressions of Oct4, Sox2, Nanog, and Klf4 proteins and by upregulated mTOR complex 1 (mTORC1) pathway. mTORC1 directly phosphorylates and inhibits Ulk1, suppressing autophagy. Upon resveratrol treatment, abrogation of differentiation occurs by prevailing the AMPK/Ulk1 pathway activation over the mTOR pathway when the high autophagic flux maintains ESC identity by guarding their pluripotency capacity. mTOR mammalian target of rapamycin, AMPK AMP-activated protein kinase

Text mining of the figure suggests these Homo sapiens genes: NANOG, SOX21, SOX2, MTOR, ULK1
